# nitrite reductase [NAD(P)H] small subunit
KEGG ortholog K26138
Symbol: nasE
EC: 1.7.1.4

[Reactions catalysed]
- Ammonia + 3 NAD+ + 2 H2O <=> Nitrite + 3 NADH + 3 H+ (R00787)
- Ammonia + 3 NADP+ + 2 H2O <=> Nitrite + 3 NADPH + 3 H+ (R00789)

[Pathways]
- Nitrogen metabolism (map00910)
- Metabolic pathways (map01100)
- Microbial metabolism in diverse environments (map01120)
- Nitrogen cycle (map01310)

[Modules]
- Assimilatory nitrate reduction, nitrate => ammonia (M00531)

[Functional classification]
- Enzymes > 1. Oxidoreductases > 1.7  Acting on other nitrogenous compounds as donors > 1.7.1  With NAD+ or NADP+ as acceptor > 1.7.1.4  nitrite reductase [NAD(P)H]

[Genes in model organisms]
- Bacillus subtilis subsp. subtilis 168: nasE
- Pseudomonas aeruginosa PAO1: nirD

[Cross-references]
- COG: COG2146
- GO: 0008942

[References]
- Ogawa K et al. The nasB operon and nasA gene are required for nitrate/nitrite assimilation in Bacillus subtilis. J Bacteriol 177:1409-13 (1995) PMID:7868621
